Pathway figure: Angiotensin-associated pathways involved on hypoxia and angiogenesis in lung tumor microenvironment
Paper: Renin-Angiotensin System in Lung Tumor and Microenvironment Interactions. Maria Joana Catarata, et al. Cancers (Basel). 2020 Jun;12(6):1457. PMC7352181, Figure 3
Possible Homo sapiens genes, matched automatically to the figure's text: TGFA, EGF, ACE, ACE2, MTOR

Caption: Angiotensin-associated pathways involved on hypoxia and angiogenesis in lung tumor microenvironment. In cancer cells, upon binding of Ang II to AT1R, a pleiotropic downstream signaling cascade is triggered, ultimately causing, either directly or indirectly, upregulation of angiogenesis and metastasis. Activated AT1R subunits trigger potent oxidant signaling through NADPH complex, which is involved in angiogenesis. Activated Gαq/11 units also activate the JAK-SHP2/STAT pathway and receptor tyrosine kinase (RTK) transactivation. Subsequent signaling upon activation of EGFR is herein represented. Macrophages, endothelial cells and fibroblasts are important components of the tumor microenvironment and capable of generating and expressing RAS components. These cells, beyond their functional ligands and receptors that are altered in tumor microenvironment, and reflect the crosstalk between all cell constituents, also use the RAS signaling pathway (mostly AT1, but also MasR in endothelial cells) to yield functional characteristics that ultimately may favor the cell itself and enhancing tumor angiogenesis and metastasis. 4E-BP1, Eukaryotic translation initiation factor 4E-binding protein 1; IKKB, Inhibitor of nuclear factor kappa-B kinase subunit beta; c-SRC, cellular Proto-oncogene tyrosine-protein kinase; SHP2, Src homology region 2 domain-containing phosphatase-2; IL1, interleukin 1; JAK, janus kinase; STAT, signal transduction and activator of transcription; Ang I, angiotensin I; Ang II, angiotensin II; EGF, epidermal growth factor; EGFR, epidermal growth factor receptor; ANGPT2, angiopoietin 2; ICAM1, Intercellular Adhesion Molecule 1; VCAM1, vascular cell adhesion molecule 1; NF-kB, Nuclear Factor-kappa B; ROS, reactive oxygen species; ERK1/2, extracellular signal-regulated kinase; PLCγ/PKC, phospholipase C gamma/protein kinase C; PI3K/Akt, phosphoinositide 3-kinase/protein kinase B; MEK1/2, mitogen activated protein kinase kinase; HIF1α, hypoxia inducible factor 1 alpha; NO, nitric oxide; MAPK, mitogen activated protein kinase; mTOR, mammalian target of rapamycin; IP3, inositol trisphosphate; DAG, diacylglycerol; M2, macrophage polarized towards M2; ADAM17, Disintegrin and metalloproteinase domain-containing protein 17; AT1R, angiotensin receptor 1; AT2R, angiotensin receptor 2; MasR, G-protein coupled Mas receptor; VEGF, vascular endothelial growth factor; NADPH, reduced form of nicotinamide adenine dinucleotide phosphate; mACE, membrane angiotensin converting enzyme; sACE, soluble angiotensin converting enzyme; mACE2, membrane angiotensin converting enzyme 2; sACE2, soluble angiotensin converting enzyme 2; VEGFR1, vascular endothelial growth factor receptor 1; VEGFR2, vascular endothelial growth factor receptor 2 Ang (1,7), angiotensin 1,7; PLCβ, phospholipase C beta.
